iRhto1108C (BioModels MODEL2408140001): Galactose metabolism
Organism: an unnamed organism
9 reactions and 9 genes.
The model assigns no subsystems; reactions are grouped by the KEGG pathway of their KEGG reaction, so a group may be only a fragment of its pathway.

reaction | equation | compartment | EC | gene rule | PMID
galactokinase | ATP + D-galactose => ADP + alpha-D-galactose 1-phosphate + H+ | cytoplasm | 2.7.1.6 | GAL1 | -
galactose-1-phosphate uridylyltransferase | alpha-D-galactose 1-phosphate + H+ + UTP => diphosphate + UDP-D-galactose | cytoplasm | 2.7.7.12 | GAL7 | -
UDPglucose 4-epimerase | UDP-D-glucose <=> UDP-D-galactose | cytoplasm | 5.1.3.2 | GAL10 | -
inositol 3-alpha-galactosyltransferase | myo-inositol + UDP-D-galactose <=> 1-alpha-D-galactosyl-myo-inositol + H+ + UDP | cytoplasm | 2.4.1.123 | rt5713 or rt5966 | -
UDPglucose--hexose-1-phosphate uridylyltransferase | alpha-D-galactose 1-phosphate + UDP-D-glucose => D-glucose 1-phosphate + UDP-D-galactose | cytoplasm | 2.7.7.12 | GAL7 | -
UTP-glucose-1-phosphate uridylyltransferase | D-glucose 1-phosphate + H+ + UTP <=> diphosphate + UDP-D-glucose | cytoplasm | 2.7.7.9 | UGP1 | -
sucrose hydrolyzing enxyme | H2O + sucrose => D-fructose + D-glucose | extracellular | 3.2.1.10 | SUC2 | -
raffinose invertase | H2O + raffinose => D-fructose + melibiose | extracellular | 3.2.1.26 | HIS6 | -
D-galactose 1-epimerase | D-galactose <=> beta D-Galactose | cytoplasm | 5.1.3.3 | rt0136 | -

Genes: GAL1, GAL7, SUC2, GAL10, UGP1, HIS6, rt5713, rt5966, rt0136